Ferritin in cancer therapy: A pleiotropic tumoraffin nanocage‐based transport
Ferritin in cancer therapy: A pleiotropic tumoraffin nanocage‐based transport. Guodong Deng, et al. Cancer Med. 2023 May;12(10):11570-11588. PMC10242860, F4

Ferritin for immune activation. Ferritin can target delivery of antigens, nucleic acids, and adenosine monophosphate analogs to enhance immune efficacy to ameliorate the above limitations of immune activators. The N‐terminal region of the heavy‐chain subunit a‐helix is directly involved in HFn binding to TfR1, which can mature DC to trigger T cell responses through hyper‐activation of NF‐κB signaling pathway. The interaction of CpG with TLR9 in DC can activate the NF‐κB pathway. This enables DC to release pro‐inflammatory cytokines, such as TNF‐α and IL‐1β, and triggers DC maturation to enhance their antigen‐presenting capacity. Upon activation, STING recruits and activates tank‐binding kinase 1 (TBK1), which phosphorylates the transcription factor IRF3 to induce increased secretion of type I interferons. Type I interferons can activate DC to promote the priming of cytotoxic T cells. In addition, the activation of the STING pathway also leads to the production of inflammatory cytokines (e.g., TNF‐α) through the NF‐κB pathway.

Possible Homo sapiens genes, matched automatically to the figure's text: TBK1, TLR9, IRF3
